superpathway of tetrahydrofolate biosynthesis (PWY-6612)

Organism: Pseudomonas aeruginosa PAO1
Source: PAMDB

Proteins
Dihydropteroate synthase (folP, PA4750); 2-amino-4-hydroxy-6-hydroxymethyldihydropteridine pyrophosphokinase (folK, PA4728); Dihydroneopterin aldolase (folB, PA0582); Para-aminobenzoate synthase component 1 (pabB, PA1758); Aminodeoxychorismate lyase (pabC, PA2964); Dihydrofolate reductase (folA, PA0350)

Metabolites
Hydrogen ion; AMP; ATP; ADP; GTP; Water; NADPH; NADP+; phosphate; diphosphate; formate; Glycolaldehyde; pyruvate; L-glutamate; 4-aminobenzoate; L-Glutamine; chorismate; 7,8-dihydroneopterin; 6-Hydroxymethyl dihydropterin; 4-Amino-4-deoxychorismate; Dihydroneopterin monophosphate; 6-Hydroxymethyl-dihydropterin pyrophosphate; 7,8-dihydroneopterin 3'-triphosphate; 7,8-dihydropteroate; 7,8-dihydrofolate monoglutamate